Network: ASPL-TFE3 fusion to transcriptional activation
KEGG network element N00143, Homo sapiens
Type: Variant

Definition
ASPL-TFE3 => MET

Steps
(1) ASPL-TFE3 (TFE3*) induces expression of MET.

Variants
- 7030v2 (ASPL-TFE3)  ASPL-TFE3 fusion

Genes
- TFE3; transcription factor binding to IGHM enhancer 3 (GeneID 7030)
- MET; MET proto-oncogene, receptor tyrosine kinase (GeneID 4233)

Network maps
- Transcription (cancer) (nt06240)

Diseases
- Alveolar soft part sarcoma (H00051)

References
- Jun HJ et al. Expression of MET in alveolar soft part sarcoma. Med Oncol 27:459-65 (2010) doi:10.1007/s12032-009-9234-8
- Kenney S et al. ASPS-1, a novel cell line manifesting key features of alveolar soft part sarcoma. J Pediatr Hematol Oncol 33:360-8 (2011) doi:10.1097/MPH.0b013e3182002f9f
